Curated chemical-gene interactions, Comparative Toxicogenomics Database
Organism: Mus musculus

The compound results in increased expression of mRNA:
- Crlf2 (PMID 29462589)
- Tslp (PMID 16880407)

The compound results in increased secretion of protein:
- Tslp (PMID 29462589)

Interactions in context:
- the compound promotes the reaction [Carbon Tetrachloride results in increased expression of ACTA2 mRNA] (PMID 38992766)
- Verteporfin inhibits the reaction [the compound promotes the reaction [Carbon Tetrachloride results in increased expression of ACTA2 mRNA]] (PMID 38992766)
- [the compound co-treated with Verteporfin] promotes the reaction [Carbon Tetrachloride results in increased expression of ANKRD1 mRNA] (PMID 38992766)
- the compound promotes the reaction [Carbon Tetrachloride results in increased expression of ANKRD1 mRNA] (PMID 38992766)
- [the compound co-treated with Verteporfin] promotes the reaction [Carbon Tetrachloride results in increased expression of CCN2 mRNA] (PMID 38992766)
- the compound promotes the reaction [Carbon Tetrachloride results in increased expression of CCN2 mRNA] (PMID 38992766)
- the compound inhibits the reaction [Carbon Tetrachloride results in increased expression of CDC20 mRNA] (PMID 38992766)
- [Verteporfin co-treated with the compound] inhibits the reaction [Carbon Tetrachloride results in increased expression of CDC20 mRNA] (PMID 38992766)
- the compound promotes the reaction [Carbon Tetrachloride results in increased expression of CDC6 mRNA] (PMID 38992766)
- Verteporfin inhibits the reaction [the compound promotes the reaction [Carbon Tetrachloride results in increased expression of CDC6 mRNA]] (PMID 38992766)
- the compound promotes the reaction [Carbon Tetrachloride results in increased expression of CNN2 mRNA] (PMID 38992766)
- Verteporfin inhibits the reaction [the compound promotes the reaction [Carbon Tetrachloride results in increased expression of CNN2 mRNA]] (PMID 38992766)
- [the compound co-treated with Verteporfin] inhibits the reaction [Carbon Tetrachloride results in increased expression of COL1A1 mRNA] (PMID 38992766)
- the compound promotes the reaction [Carbon Tetrachloride results in increased expression of COL1A1 mRNA] (PMID 38992766)
- Verteporfin inhibits the reaction [the compound promotes the reaction [Carbon Tetrachloride results in increased expression of COL1A1 mRNA]] (PMID 38992766)
- lithol rubine BCA analog promotes the reaction [the compound results in increased expression of CRLF2 mRNA] (PMID 29462589)
- lithol rubine BCA promotes the reaction [the compound results in increased expression of CRLF2 mRNA] (PMID 29462589)
- the compound promotes the reaction [Carbon Tetrachloride results in increased expression of GPT protein] (PMID 38992766)
- Verteporfin inhibits the reaction [the compound promotes the reaction [Carbon Tetrachloride results in increased expression of GPT protein]] (PMID 38992766)
- the compound promotes the reaction [Carbon Tetrachloride results in increased expression of HMMR mRNA] (PMID 38992766)
- Verteporfin inhibits the reaction [the compound promotes the reaction [Carbon Tetrachloride results in increased expression of HMMR mRNA]] (PMID 38992766)
- the compound inhibits the reaction [Carbon Tetrachloride results in increased expression of IL11 mRNA] (PMID 38992766)
- Verteporfin promotes the reaction [the compound inhibits the reaction [Carbon Tetrachloride results in increased expression of IL11 mRNA]] (PMID 38992766)
- [lithol rubine BCA analog results in increased susceptibility to the compound] which results in increased expression of IL13 mRNA (PMID 29462589)
- [lithol rubine BCA results in increased susceptibility to the compound] which results in increased expression of IL13 mRNA (PMID 29462589)
- [lithol rubine BCA analog results in increased susceptibility to the compound] which results in increased expression of IL4 mRNA (PMID 29462589)
- [lithol rubine BCA results in increased susceptibility to the compound] which results in increased expression of IL4 mRNA (PMID 29462589)
- [lithol rubine BCA analog results in increased susceptibility to the compound] which results in increased expression of IL5 mRNA (PMID 29462589)
- [lithol rubine BCA results in increased susceptibility to the compound] which results in increased expression of IL5 mRNA (PMID 29462589)
- the compound inhibits the reaction [Carbon Tetrachloride results in increased expression of IQGAP3 mRNA] (PMID 38992766)
- [Verteporfin co-treated with the compound] inhibits the reaction [Carbon Tetrachloride results in increased expression of IQGAP3 mRNA] (PMID 38992766)
- the compound promotes the reaction [Carbon Tetrachloride results in increased expression of LOXL2 mRNA] (PMID 38992766)
- MAPK8 gene mutant form results in decreased susceptibility to the compound (PMID 24046278)
- [the compound co-treated with Carbon Tetrachloride] results in increased expression of MKI67 mRNA (PMID 38992766)
- Verteporfin inhibits the reaction [[the compound co-treated with Carbon Tetrachloride] results in increased expression of MKI67 mRNA] (PMID 38992766)
- [the compound co-treated with Carbon Tetrachloride] results in increased expression of TIMP1 mRNA (PMID 38992766)
- Verteporfin inhibits the reaction [[the compound co-treated with Carbon Tetrachloride] results in increased expression of TIMP1 mRNA] (PMID 38992766)
- [the compound co-treated with Carbon Tetrachloride] results in increased expression of TNF mRNA (PMID 38992766)
- Verteporfin inhibits the reaction [[the compound co-treated with Carbon Tetrachloride] results in increased expression of TNF mRNA] (PMID 38992766)
- [lithol rubine BCA analog results in increased susceptibility to the compound] which results in increased expression of TNFSF4 mRNA (PMID 29462589)
- [lithol rubine BCA results in increased susceptibility to the compound] which results in increased expression of TNFSF4 mRNA (PMID 29462589)
- [the compound co-treated with Carbon Tetrachloride] results in increased expression of TOP2A mRNA (PMID 38992766)
- [Verteporfin co-treated with the compound] inhibits the reaction [Carbon Tetrachloride results in increased expression of TOP2A mRNA] (PMID 38992766)
- Verteporfin inhibits the reaction [[the compound co-treated with Carbon Tetrachloride] results in increased expression of TOP2A mRNA] (PMID 38992766)
- lithol rubine BCA analog promotes the reaction [the compound results in increased expression of TSLP mRNA] (PMID 29462589)
- lithol rubine BCA analog promotes the reaction [the compound results in increased secretion of TSLP protein] (PMID 29462589)
- lithol rubine BCA promotes the reaction [the compound results in increased expression of TSLP mRNA] (PMID 29462589)
- lithol rubine BCA promotes the reaction [the compound results in increased secretion of TSLP protein] (PMID 29462589)

Effects on cell and tissue processes:
- the compound promotes the reaction [Carbon Tetrachloride results in increased collagen fibril organization], in Liver (PMID 38992766)
- Verteporfin inhibits the reaction [the compound promotes the reaction [Carbon Tetrachloride results in increased collagen fibril organization]], in Liver (PMID 38992766)
- [lithol rubine BCA analog results in increased susceptibility to the compound] which results in increased inflammatory response, in Ear (PMID 29462589)
- [lithol rubine BCA results in increased susceptibility to the compound] which results in increased inflammatory response, in Ear (PMID 29462589)

Compound: calcipotriene (MeSH C055085)
